Curated chemical-gene interactions, Comparative Toxicogenomics Database
Organism: Homo sapiens

The compound results in increased activity of protein:
- IL24 (PMID 14678967)

Compound: 2-hydroxymethyl-4,8-dihydrobenzo(1,2-b-5,4-b')dithiophene-48-dione (MeSH C120943)
